IscR regulon
Jannaschia sp. CCS1, RegPrecise 3

Biological process: Iron-sulfur cluster biogenesis; Iron homeostasis
Effector: Iron-sulfur cluster redox state; Iron ion, (Fe2+)
Regulator family: Rrf2
Regulator locus tag: Jann_2366
Regulog: IscR - Rhodobacterales
Regulator type: Transcription factor
Regulation mode: repressor (activator)
Size: 32 genes in 10 operons
Method: comparative genomics reconstruction; positions are relative to the first gene's start codon

Regulated operons:
Operon hemP
  Sites: TCTGAGTAAAATACTCAGG at -287 (score 5.2); GCATACTATTTTAGTCAGG at -259 (score 4.4)
  hemP (Jann_3275): Hemin uptake protein HemP
Operon hmuR-Mlr1156-exbB-exbD1-exbD2-tonB
  Site: GTTGACGCTTTTAGTCGGA at -144 (score 4.4)
  hmuR (Jann_2132): TonB-dependent hemin , ferrichrome receptor
  Mlr1156 (Jann_2131): Mlr1156 protein
  exbB (Jann_2130): Ferric siderophore transport system, biopolymer transport protein ExbB
  exbD1 (Jann_2129): Ferric siderophore transport system, periplasmic binding protein ExbD
  exbD2 (Jann_2128): Ferric siderophore transport system, periplasmic binding protein ExbD
  tonB (Jann_2127): Ferric siderophore transport system, periplasmic binding protein TonB
Operon Jann_3277-dps
  Site: CCTGAGTAATACACTCAAG at -31 (score 4.8)
  Jann_3277: hypothetical protein
  dps (Jann_3276): DNA-binding ferritin-like protein (oxidative damage protectant)
Operon fbpC
  Site: CCCGATTGAAAAGATCGGA at -27 (score 4)
  fbpC (Jann_1208): Ferric iron ABC transporter, ATP-binding protein
Operon fecB
  Sites: TCTAACTATTTCTGTCAGC at -61 (score 4.4); TCTGACTAAAATACTCAAC at -36 (score 5.1)
  fecB (Jann_2122): ABC-type Fe3+-hydroxamate transport system, periplasmic component
Operon fecC-fecD-fecE
  Sites: GTTGAGTATTTTAGTCAGA at -59 (score 5.1); GCTGACAGAAATAGTTAGA at -34 (score 4.4)
  fecC (Jann_2123): ABC-type Fe3+-siderophore transport system, permease component
  fecD (Jann_2124): ABC-type Fe3+-siderophore transport system, permease component
  fecE (Jann_2125): ABC Fe+3-siderophore transporter, ATPase subunit
Operon irpA-COG3488-COG3489-COG3490
  Site: TCTGACAAAACAAGTCAGG at -253 (score 4.7)
  irpA (Jann_1368): Iron-regulated protein A precursor
  COG3488 (Jann_1369): Probable thiol oxidoreductase with 2 cytochrome c heme-binding sites
  COG3489 (Jann_1370): Predicted periplasmic lipoprotein
  COG3490 (Jann_1371): Uncharacterised conserved protein UCP028101
Operon iscR-iscS-sufB-Jann_2362-Jann_2362-Jann_2361-Jann_2360-sufC-sufD-RSP_0433-Jann_2356-sufS
  Site: GATTCCAAATTGTGTCGGG at -127 (score 3)
  iscR (Jann_2366): Iron-sulfur cluster regulator IscR, Rrf2 family
  iscS (Jann_2365): Cysteine desulfurase (EC 2.8.1.7)
  sufB (Jann_2364): Iron-sulfur cluster assembly protein SufB
  Jann_2362 (Jann_2363): SAM-dependent methyltransferases
  Jann_2362: SAM-dependent methyltransferases
  Jann_2361: ExoV domain protein
  Jann_2360: Methyltransferase FkbM
  sufC (Jann_2359): Iron-sulfur cluster assembly ATPase protein SufC
  sufD (Jann_2358): Iron-sulfur cluster assembly protein SufD
  RSP_0433 (Jann_2357): hypothetical protein
  Jann_2356: hypothetical protein
  sufS (Jann_2355): Cysteine desulfurase (EC 2.8.1.7), SufS subfamily
Operon fbpB
  Site: CCCGACAAAAACACCAAGA at -21 (score 3.8)
  fbpB (Jann_0134): Ferric iron ABC transporter, permease protein
Operon fbpA
  Sites: TCAAAGTGTTTTTGTCGGA at -94 (score 3.7); CCTGACTGTTTTAGTCGGA at -37 (score 5.3)
  fbpA (Jann_0118): Ferric iron ABC transporter, iron-binding protein
